Organism: Halorubrum lacusprofundi (strain ATCC 49239 / DSM 5036 / JCM 8891 / ACAM 34)

Sub-pathway: L-leucine from 3-methyl-2-oxobutanoate
Step 2 of 4: 3-isopropylmalate dehydratase large subunit, gene leuC (Hlac_0872), UniProt B9LUZ3, EC 4.2.1.33
  (2R,3S)-3-isopropylmalate = (2S)-2-isopropylmalate [RHEA:32287]
  Cofactors: [4Fe-4S] cluster
  Function: Catalyzes the isomerization between 2-isopropylmalate and 3-isopropylmalate, via the formation of 2-isopropylmaleate.
  Evidence for the pathway: by sequence model

Pathway: L-leucine biosynthesis (amino-acid biosynthesis) in Halorubrum lacusprofundi (strain ATCC 49239 / DSM 5036 / JCM 8891 / ACAM 34).
